An enzyme

[Reaction]
* trans,octacis-decaprenylphospho-beta-D-arabinofuranose + NAD+ = trans,octacis-decaprenylphospho-beta-D-erythro-pentofuranosid-2-ulose + NADH + H+

[Reactions in KEGG]
* trans,octacis-Decaprenylphospho-beta-D-arabinofuranose + NAD+ <=> trans,octacis-Decaprenylphospho-beta-D-erythro-pentofuranosid-2-ulose + NADH + H+ (R10113)

[Substrates]
* trans,octacis-decaprenylphospho-beta-D-arabinofuranose; NAD+

[Products]
* trans,octacis-decaprenylphospho-beta-D-erythro-pentofuranosid-2-ulose; NADH; H+

Name of this enzyme: decaprenylphospho-beta-D-erythro-pentofuranosid-2-ulose 2-reductase
EC 1.1.1.333
Class: Oxidoreductases > Acting on the CH-OH group of donors > With NAD+ or NADP+ as acceptor
Systematic name: trans,octacis-decaprenylphospho-beta-D-arabinofuranose:NAD+ 2-oxidoreductase
Also called: decaprenylphospho-beta-D-ribofuranose 2'-epimerase; Rv3791; DprE2

[Comment]
* The reaction is catalysed in the reverse direction. The enzyme, isolated from the bacterium Mycobacterium smegmatis, is involved, along with EC 1.1.98.3, decaprenylphospho-beta-D-ribofuranose 2-oxidase, in the epimerization of trans,octacis-decaprenylphospho-beta-D-ribofuranose to trans,octacis-decaprenylphospho-beta-D-arabinoofuranose, the arabinosyl donor for the biosynthesis of mycobacterial cell wall arabinan polymers.

[Orthologs]
* decaprenylphospho-beta-D-erythro-pentofuranosid-2-ulose 2-reductase (dprE2, K16652)

[History]
* EC 1.1.1.333 created 2012

[References]
* Trefzer C et al. Benzothiazinones are suicide inhibitors of mycobacterial decaprenylphosphoryl-beta-D-ribofuranose 2'-oxidase DprE1. J Am Chem Soc 134:912-5 (2012) PMID:22188377
